Reaction: L-Methionine_biomass (MNXM527790) + elongator tRNAMet (MNXM90882) = L-Methionyl-tRNA (MNXM741324)
Not balanced or not checked.
Compounds:
- L-Methionine_biomass (MNXM527790; seedM:cpd29810)
- elongator tRNAMet (MNXM90882; metacycM:Elongation-tRNAMet), C28H34N11O21P3*, charge -3, SMILES [*]OP(=O)([O-])OC[C@H]1O[C@@H](N2C=CC(N)=NC2=O)[C@H](O)[C@@H]1OP(=O)([O-])OC[C@H]1O[C@@H](N2C=CC(N)=NC2=O)[C@H](O)[C@@H]1OP(=O)([O-])OC[C@H]1O[C@@H](N2C=NC3=C(N)N=CN=C32)[C@H](O)[C@@H]1O
- L-Methionyl-tRNA (MNXM741324; seedM:cpd12105)

The same reaction in each source database:
- ModelSEED: L-Methionyl-tRNA = tRNA(Met) + L-Methionine_biomass

Names: R_Bc12

Source identifiers: ModelSEED rxn31119
MetaNetX MNXR179659
